One subsystem of iEcE24377_1341, a genome-scale metabolic model of Escherichia coli O139:H28 str. E24377A: 14 reactions and 25 genes.

- D-Cysteine + H2O -> Hydrogen sulfide + Ammonium + Pyruvate in the cytosol. D-cysteine desulfhydrase (EC 4.4.1.15), encoded by dcyD [EcE24377A_2153].
- O-Acetyl-L-serine + Hydrogen sulfide -> Acetate + L-Cysteine + H+ in the cytosol. Cysteine synthase (EC 2.5.1.47, 2.5.1.65), encoded by cysK [EcE24377A_2701] or cysM [EcE24377A_2707].
- L-Cysteine + H2O -> Hydrogen sulfide + Ammonium + Pyruvate in the cytosol. Cysteine Desulfhydrase (EC 4.4.1.28, 4.4.1.8, 4.4.1.1), encoded by tnaA [EcE24377A_4217] or metC [EcE24377A_3476].
- 3-Sulfino-L-alanine + 2 H+ -> L-Alanine + Sulfur dioxide in the cytosol. L-cysteine sulfinic acid desulfurase (EC 4.1.1.12, 4.4.1.1), encoded by csdA [EcE24377A_3116].
- Cys Gly + H2O -> L-Cysteine + Glycine in the cytosol. Alanyl aminopeptidase (cys-gly) (EC 3.4.11.2, 3.4.13.18, 3.4.11.23, 3.4.11.1, 3.4.13.-), encoded by pepD [EcE24377A_0269] or pepN [EcE24377A_1033] or pepA [EcE24377A_4832] or pepB [EcE24377A_2807].
- Hydrogen cyanide + Mercaptopyruvate -> H+ + Pyruvate + Thiocyanate in the cytosol. 3-mercaptopyruvate sulfurtransferase (EC 2.8.1.2), encoded by sseA [EcE24377A_2805].
- ATP + GTP + H2O + Sulfate -> Adenosine 5'-phosphosulfate + GDP + Phosphate + Diphosphate in the cytosol. Sulfate adenyltransferase (EC 2.7.7.4), encoded by cysN [EcE24377A_3052] and cysD [EcE24377A_3053].
- Adenosine 5'-phosphosulfate + ATP -> ADP + H+ + 3'-Phosphoadenylyl sulfate in the cytosol. Adenylyl-sulfate kinase (EC 2.7.1.25), encoded by cysC [EcE24377A_3051].
- 3'-Phosphoadenylyl sulfate + Reduced thioredoxin -> 2 H+ + Adenosine 3',5'-bisphosphate + Sulfite + Oxidized thioredoxin in the cytosol. Phosphoadenylyl-sulfate reductase (thioredoxin) (EC 1.8.4.8), encoded by (cysH [EcE24377A_3064] and EcE24377A_2869) or (cysH [EcE24377A_3064] and trx [EcE24377A_4292]).
- H2O + Adenosine 3',5'-bisphosphate -> AMP + Phosphate in the cytosol. 3',5'-bisphosphate nucleotidase (EC 3.1.3.7, 3.1.3.97), encoded by cysQ [EcE24377A_4785].
- 5 H+ + 3 NADPH + Sulfite -> 3 H2O + Hydrogen sulfide + 3 NADP+ in the cytosol. Sulfite reductase (NADPH2) (EC 1.8.1.2), encoded by cysI [EcE24377A_3065] and cysJ [EcE24377A_3066].
- Glutaredoxin (reduced) + 3'-Phosphoadenylyl sulfate -> Glutaredoxin (oxidized) + 2 H+ + Adenosine 3',5'-bisphosphate + Sulfite in the cytosol. Phosphoadenylyl-sulfate reductase (glutaredoxin) (EC 1.8.4.8), encoded by (cysH [EcE24377A_3064] and grxA [EcE24377A_0921]) or (cysH [EcE24377A_3064] and grxB [EcE24377A_1187]) or (cysH [EcE24377A_3064] and EcE24377A_1866) or (cysH [EcE24377A_3064] and grxC [EcE24377A_4114]).
- Acetyl-CoA + L-Serine <-> O-Acetyl-L-serine + CoA in the cytosol. Serine O-acetyltransferase (EC 2.3.1.30), encoded by cysE [EcE24377A_4111].
- 2 Reduced glutathione + S-Sulfo-L-cysteine -> L-Cysteine + Oxidized glutathione + H+ + Sulfite in the cytosol. S-sulfo-L-cysteine sulfite lyase, no gene assigned.

Genes: cysC, cysQ, dcyD, tnaA, metC, cysK, cysM, csdA, pepD, pepN, pepA, pepB, sseA, cysH, EcE24377A_2869, trx, grxA, grxB, EcE24377A_1866, grxC, cysN, cysD, cysE, cysI, cysJ

Subsystem: Cysteine Metabolism